Regulon: SgaR2 regulon
Organism: Streptococcus dysgalactiae subsp. equisimilis GGS_124
Source: RegPrecise 3
Regulator type: Transcription factor
Size: 4 genes in 1 operons
Method: comparative genomics reconstruction; positions are relative to the first gene's start codon
Biological process: Ascorbate utilization
Effector: SgaB2, ascorbate-specific PTS system, EIIB component; HPr, phosphocarrier protein
Regulator family: BglG
Regulator locus tag: SDEG_0255
Regulog: SgaR2 - Streptococcaceae

Regulated operons:
Operon sgaR2-sgaB2-sgaT2-talS
  Site: CAATTGGACTCAATTT at 33 (score 5)
  sgaR2 (SDEG_0255): Ascorbate utilization transcriptional regulator SgaR2, BglG family
  sgaB2 (SDEG_0256): Ascorbate-specific PTS system, EIIB component (EC 2.7.1.69)
  sgaT2 (SDEG_0257): Ascorbate-specific PTS, EIIC component
  talS (SDEG_0258): Transaldolase (EC 2.2.1.2)
